Possible Homo sapiens genes, matched automatically to the figure's text: JAK2, STAT1, CD40
Possible Mus musculus genes, matched automatically to the figure's text: Jak2, Stat1, Cd40, Tag

Caption: Model illustrating how IFN-γ induces the formation of FMs through CD40-DGAT1 signaling to control M. abscessus pulmonary infection. IFN-γ activates JAK1, which shifts CD40-induced metabolic reprogramming profiles, leading to the accumulation of LDs. The increased formation of FMs reprogrammed by IFN-γ significantly inhibits the intracellular survival of M. abscessus. Moreover, FMs induced by free fatty acids (oleic acid and palmitic acid) also enhance the clearance of M. abscessus. In summary, the addition of IFN-γ represents a potential pathway to rescue M. abscessus infection
Paper: IFN-γ induced the formation of foamy macrophages via CD40 signal to control Mycobacterium abscessus pulmonary infection. Shaoyan Zhang, et al. Front Immunol. 2025 Nov 27;16(NA). PMC12695758, F8
Pathway figure: Model illustrating how IFNG induces the formation of FMs through CD40-DGAT1 signaling to control M
